Complex: TAF4-TAF12 subcomplex of TFIID complex
Species: Homo sapiens
Database: CORUM
Description: TAF12 forms a histone-like heterodimer with TAF4, rather than homodimerizing as suggested earlier (PMID:8598932).
Functions: protein binding; nucleus; DNA-templated transcription initiation; regulation of DNA-templated transcription; regulation of RNA biosynthetic process
Purification: affinity chromatography technology; x-ray crystallography
Reference: PMID 12237304

Subunits (2):
- TAF12 (TATA-box binding protein associated factor 12): Transcription initiation factor TFIID subunit 12; 1 copies
- TAF4 (TATA-box binding protein associated factor 4): Transcription initiation factor TFIID subunit 4; 1 copies
